# Vomeronasal receptors
Organism: Homo sapiens
Source: HGNC, mainclass

Members (6):
1. VN1R1, VN1R17P, VN1R2, VN1R3, VN1R4, VN1R5